Reaction: 3-Fluoro-D-sorbitol (MNXM164224) + NADP(+) (MNXM5) = 3-Fluoro-D-glucose (MNXM166172) + NADPH (MNXM738702)
Not balanced or not checked.
Compounds:
- 3-Fluoro-D-sorbitol (MNXM164224; sabiorkM:25184)
- NADP(+) (MNXM5; chebi:58349), C21H25N7O17P3, charge -3, SMILES NC(=O)C1=CC=C[N+]([C@@H]2O[C@H](COP(=O)([O-])OP(=O)([O-])OC[C@H]3O[C@@H](N4C=NC5=C4N=CN=C5N)[C@H](OP(=O)([O-])[O-])[C@@H]3O)[C@@H](O)[C@H]2O)=C1
- 3-Fluoro-D-glucose (MNXM166172; sabiorkM:25219), C6H11FO6, charge 0, SMILES O=C[C@H](O)[C@](O)(F)[C@H](O)[C@H](O)CO
- NADPH (MNXM738702; chebi:57783), C21H26N7O17P3, charge -4, SMILES NC(=O)C1=CN([C@@H]2O[C@H](COP(=O)([O-])OP(=O)([O-])OC[C@H]3O[C@@H](N4C=NC5=C4N=CN=C5N)[C@H](OP(=O)([O-])[O-])[C@@H]3O)[C@@H](O)[C@H]2O)C=CC1

The same reaction in each source database:
- SABIO-RK: H+ + NADPH + 3-Fluoro-D-glucose = NADP+ + 3-Fluoro-D-sorbitol

Names: aldose reductase
EC numbers: 1.1.1.21 (aldose reductase)
Source identifiers: SABIO-RK 10370
MetaNetX MNXR129657
